MRPS16 (Homo sapiens): relations recorded in Comparative Toxicogenomics Database
Gene-to-gene relations here were derived automatically, often by joining two papers through a shared chemical. They need not mean that one gene acts on the other.

MRPS16 has its state changed by AQP7 [PMID 11972053, 32406909]; AQP9 [PMID 11972053, 19341753, 32406909]; AS3MT [PMID 28537708, 32406909]; CTSL [PMID 23968587, 32406909]; GSTO1 [PMID 16930657, 32406909]; PNP [PMID 12928150, 19248796, 32406909]; SLCO1B1 [PMID 16479312, 32406909].
MRPS16 is affected by Arsenic Trioxide [PMID 14703492]; CGP 52608 [PMID 28238834]; Vincristine [PMID 23649840]; acrolein [PMID 32699268]; alpha-pinene [PMID 32699268]; arsenite(3-) [PMID 32406909]; atrazine [PMID 22378314]; bisphenol A [PMID 33376534]; cobalt dichloride [PMID 19376846]; copper(II) sulfate [PMID 19549813]; isotretinoin [PMID 20436886]; ivermectin [PMID 32959892]; lipopolysaccharide [PMID 31059760]; methyl methanesulfonate [PMID 23649840]; ozone [PMID 32699268]; paracetamol [PMID 31059760]; picoxystrobin [PMID 33512557]; ribonucleotide; valproic acid [PMID 23179753]; volatile organic compound [PMID 32699268].
MRPS16 is in a complex with G3BP1; RORA.